Pectins (part 7 of 10)
Mus musculus, Comparative Toxicogenomics Database, MeSH D010368

- [perfluorooctane sulfonic acid co-treated with Pectins] results in decreased expression of PAFAH1B1 mRNA (PMID 36331819)
- [perfluorooctane sulfonic acid co-treated with Pectins] results in increased expression of PAFAH2 mRNA (PMID 36331819)
- [perfluorooctane sulfonic acid co-treated with Pectins] results in increased expression of PAK1 mRNA (PMID 36331819)
- [perfluorooctane sulfonic acid co-treated with Pectins] results in decreased expression of PALD1 mRNA (PMID 36331819)
- [perfluorooctane sulfonic acid co-treated with Pectins] results in increased expression of PALMD mRNA (PMID 36331819)
- [perfluorooctane sulfonic acid co-treated with Pectins] results in increased expression of PAPSS2 mRNA (PMID 36331819)
- [perfluorooctane sulfonic acid co-treated with Pectins] results in decreased expression of PAQR3 mRNA (PMID 36331819)
- [perfluorooctane sulfonic acid co-treated with Pectins] results in decreased expression of PAQR9 mRNA (PMID 36331819)
- [perfluorooctane sulfonic acid co-treated with Pectins] results in decreased expression of PARP14 mRNA (PMID 36331819)
- [perfluorooctane sulfonic acid co-treated with Pectins] results in decreased expression of PARP9 mRNA (PMID 36331819)
- [perfluorooctane sulfonic acid co-treated with Pectins] results in increased expression of PCCA mRNA (PMID 36331819)
- [perfluorooctane sulfonic acid co-treated with Pectins] results in decreased expression of PCDH1 mRNA (PMID 36331819)
- [perfluorooctane sulfonic acid co-treated with Pectins] results in increased expression of PCDH17 mRNA (PMID 36331819)
- [perfluorooctane sulfonic acid co-treated with Pectins] results in decreased expression of PCDHGC3 mRNA (PMID 36331819)
- [perfluorooctane sulfonic acid co-treated with Pectins] results in increased expression of PCGF3 mRNA (PMID 36331819)
- [perfluorooctane sulfonic acid co-treated with Pectins] results in decreased expression of PCP4L1 mRNA (PMID 36331819)
- [perfluorooctane sulfonic acid co-treated with Pectins] results in decreased expression of PCX mRNA (PMID 36331819)
- [perfluorooctane sulfonic acid co-treated with Pectins] results in increased expression of PDE3B mRNA (PMID 36331819)
- [perfluorooctane sulfonic acid co-treated with Pectins] results in decreased expression of PDE4DIP mRNA (PMID 36331819)
- [perfluorooctane sulfonic acid co-treated with Pectins] results in decreased expression of PDE9A mRNA (PMID 36331819)
- [perfluorooctane sulfonic acid co-treated with Pectins] results in increased expression of PDGFA mRNA (PMID 36331819)
- [perfluorooctane sulfonic acid co-treated with Pectins] results in decreased expression of PDHB mRNA (PMID 36331819)
- [perfluorooctane sulfonic acid co-treated with Pectins] results in decreased expression of PDIA6 mRNA (PMID 36331819)
- [perfluorooctane sulfonic acid co-treated with Pectins] results in decreased expression of PDILT mRNA (PMID 36331819)
- [perfluorooctane sulfonic acid co-treated with Pectins] results in increased expression of PDK1 mRNA (PMID 36331819)
- [perfluorooctane sulfonic acid co-treated with Pectins] results in increased expression of PDK2 mRNA (PMID 36331819)
- [perfluorooctane sulfonic acid co-treated with Pectins] results in increased expression of PDRG1 mRNA (PMID 36331819)
- [perfluorooctane sulfonic acid co-treated with Pectins] results in increased expression of PEBP1 mRNA (PMID 36331819)
- [perfluorooctane sulfonic acid co-treated with Pectins] results in increased expression of PEF1 mRNA (PMID 36331819)
- [perfluorooctane sulfonic acid co-treated with Pectins] results in increased expression of PEG3 mRNA (PMID 36331819)
- [perfluorooctane sulfonic acid co-treated with Pectins] results in decreased expression of PEMT mRNA (PMID 36331819)
- [perfluorooctane sulfonic acid co-treated with Pectins] results in increased expression of PEPD mRNA (PMID 36331819)
- [perfluorooctane sulfonic acid co-treated with Pectins] results in increased expression of PER2 mRNA (PMID 36331819)
- [perfluorooctane sulfonic acid co-treated with Pectins] results in increased expression of PFDN2 mRNA (PMID 36331819)
- [perfluorooctane sulfonic acid co-treated with Pectins] results in decreased expression of PFKL mRNA (PMID 36331819)
- [perfluorooctane sulfonic acid co-treated with Pectins] results in increased expression of PFN2 mRNA (PMID 36331819)
- [perfluorooctane sulfonic acid co-treated with Pectins] results in increased expression of PGAP2 mRNA (PMID 36331819)
- [perfluorooctane sulfonic acid co-treated with Pectins] results in increased expression of PGD mRNA (PMID 36331819)
- [perfluorooctane sulfonic acid co-treated with Pectins] results in decreased expression of PGGHG mRNA (PMID 36331819)
- [perfluorooctane sulfonic acid co-treated with Pectins] results in increased expression of PGLS mRNA (PMID 36331819)
- [perfluorooctane sulfonic acid co-treated with Pectins] results in decreased expression of PGLYRP2 mRNA (PMID 36331819)
- [perfluorooctane sulfonic acid co-treated with Pectins] results in decreased expression of PGM2L1 mRNA (PMID 36331819)
- [perfluorooctane sulfonic acid co-treated with Pectins] results in increased expression of PGPEP1 mRNA (PMID 36331819)
- [perfluorooctane sulfonic acid co-treated with Pectins] results in increased expression of PGRMC1 mRNA (PMID 36331819)
- [perfluorooctane sulfonic acid co-treated with Pectins] results in decreased expression of PHACTR4 mRNA (PMID 36331819)
- [perfluorooctane sulfonic acid co-treated with Pectins] results in increased expression of PHB1 mRNA (PMID 36331819)
- [perfluorooctane sulfonic acid co-treated with Pectins] results in increased expression of PHETA1 mRNA (PMID 36331819)
- [perfluorooctane sulfonic acid co-treated with Pectins] results in decreased expression of PHF2 mRNA (PMID 36331819)
- [perfluorooctane sulfonic acid co-treated with Pectins] results in decreased expression of PHF8 mRNA (PMID 36331819)
- [perfluorooctane sulfonic acid co-treated with Pectins] results in decreased expression of PHKA1 mRNA (PMID 36331819)
- [perfluorooctane sulfonic acid co-treated with Pectins] results in increased expression of PHKB mRNA (PMID 36331819)
- [perfluorooctane sulfonic acid co-treated with Pectins] results in increased expression of PHLDA1 mRNA (PMID 36331819)
- [perfluorooctane sulfonic acid co-treated with Pectins] results in increased expression of PHLDA2 mRNA (PMID 36331819)
- [perfluorooctane sulfonic acid co-treated with Pectins] results in decreased expression of PHRF1 mRNA (PMID 36331819)
- [perfluorooctane sulfonic acid co-treated with Pectins] results in increased expression of PI4K2B mRNA (PMID 36331819)
- [perfluorooctane sulfonic acid co-treated with Pectins] results in increased expression of PICALM mRNA (PMID 36331819)
- [perfluorooctane sulfonic acid co-treated with Pectins] results in decreased expression of PIEZO2 mRNA (PMID 36331819)
- [perfluorooctane sulfonic acid co-treated with Pectins] results in decreased expression of PIGG mRNA (PMID 36331819)
- [perfluorooctane sulfonic acid co-treated with Pectins] results in increased expression of PIGK mRNA (PMID 36331819)
- [perfluorooctane sulfonic acid co-treated with Pectins] results in increased expression of PIGP mRNA (PMID 36331819)
- [perfluorooctane sulfonic acid co-treated with Pectins] results in decreased expression of PIGR mRNA (PMID 36331819)
- [perfluorooctane sulfonic acid co-treated with Pectins] results in decreased expression of PIK3R1 mRNA (PMID 36331819)
- [perfluorooctane sulfonic acid co-treated with Pectins] results in decreased expression of PIM1 mRNA (PMID 36331819)
- [perfluorooctane sulfonic acid co-treated with Pectins] results in increased expression of PIP4P2 mRNA (PMID 36331819)
- [perfluorooctane sulfonic acid co-treated with Pectins] results in decreased expression of PIP5K1A mRNA (PMID 36331819)
- [perfluorooctane sulfonic acid co-treated with Pectins] results in decreased expression of PIPOX mRNA (PMID 36331819)
- [perfluorooctane sulfonic acid co-treated with Pectins] results in decreased expression of PITHD1 mRNA (PMID 36331819)
- [perfluorooctane sulfonic acid co-treated with Pectins] results in decreased expression of PKD2 mRNA (PMID 36331819)
- [perfluorooctane sulfonic acid co-treated with Pectins] results in decreased expression of PLA1A mRNA (PMID 36331819)
- [perfluorooctane sulfonic acid co-treated with Pectins] results in increased expression of PLA2G12A mRNA (PMID 36331819)
- [perfluorooctane sulfonic acid co-treated with Pectins] results in increased expression of PLA2G6 mRNA (PMID 36331819)
- [perfluorooctane sulfonic acid co-treated with Pectins] results in increased expression of PLAU mRNA (PMID 36331819)
- [perfluorooctane sulfonic acid co-treated with Pectins] results in increased expression of PLCL2 mRNA (PMID 36331819)
- [perfluorooctane sulfonic acid co-treated with Pectins] results in decreased expression of PLCXD2 mRNA (PMID 36331819)
- [perfluorooctane sulfonic acid co-treated with Pectins] results in decreased expression of PLEKHG3 mRNA (PMID 36331819)
- [perfluorooctane sulfonic acid co-treated with Pectins] results in decreased expression of PLEKHH3 mRNA (PMID 36331819)
- [perfluorooctane sulfonic acid co-treated with Pectins] results in decreased expression of PLEKHM1 mRNA (PMID 36331819)
- [perfluorooctane sulfonic acid co-treated with Pectins] results in increased expression of PLEKHM3 mRNA (PMID 36331819)
- [perfluorooctane sulfonic acid co-treated with Pectins] results in decreased expression of PLG mRNA (PMID 36331819)
- [perfluorooctane sulfonic acid co-treated with Pectins] results in decreased expression of PLIN2 mRNA (PMID 36331819)
- [perfluorooctane sulfonic acid co-treated with Pectins] results in increased expression of PLK1 mRNA (PMID 36331819)
- [perfluorooctane sulfonic acid co-treated with Pectins] results in increased expression of PLPBP mRNA (PMID 36331819)
- [perfluorooctane sulfonic acid co-treated with Pectins] results in increased expression of PLPP2 mRNA (PMID 36331819)
- [perfluorooctane sulfonic acid co-treated with Pectins] results in decreased expression of PLPP3 mRNA (PMID 36331819)
- [perfluorooctane sulfonic acid co-treated with Pectins] results in increased expression of PLS1 mRNA (PMID 36331819)
- [perfluorooctane sulfonic acid co-treated with Pectins] results in increased expression of PLSCR1 mRNA (PMID 36331819)
- [perfluorooctane sulfonic acid co-treated with Pectins] results in increased expression of PLTP mRNA (PMID 36331819)
- [perfluorooctane sulfonic acid co-treated with Pectins] results in decreased expression of PLXNC1 mRNA (PMID 36331819)
- [perfluorooctane sulfonic acid co-treated with Pectins] results in decreased expression of PMEPA1 mRNA (PMID 36331819)
- [perfluorooctane sulfonic acid co-treated with Pectins] results in increased expression of PMPCB mRNA (PMID 36331819)
- [perfluorooctane sulfonic acid co-treated with Pectins] results in decreased expression of PNISR mRNA (PMID 36331819)
- [perfluorooctane sulfonic acid co-treated with Pectins] results in increased expression of PNLIPRP1 mRNA (PMID 36331819)
- [perfluorooctane sulfonic acid co-treated with Pectins] results in decreased expression of PNPLA7 mRNA (PMID 36331819)
- [perfluorooctane sulfonic acid co-treated with Pectins] results in increased expression of PNPO mRNA (PMID 36331819)
- [perfluorooctane sulfonic acid co-treated with Pectins] results in decreased expression of POLA2 mRNA (PMID 36331819)
- [perfluorooctane sulfonic acid co-treated with Pectins] results in increased expression of POLD4 mRNA (PMID 36331819)
- [perfluorooctane sulfonic acid co-treated with Pectins] results in decreased expression of POLH mRNA (PMID 36331819)
- [perfluorooctane sulfonic acid co-treated with Pectins] results in decreased expression of POLI mRNA (PMID 36331819)
- [perfluorooctane sulfonic acid co-treated with Pectins] results in increased expression of POLR1HAS mRNA (PMID 36331819)
- [perfluorooctane sulfonic acid co-treated with Pectins] results in increased expression of POLR3GL mRNA (PMID 36331819)
- [perfluorooctane sulfonic acid co-treated with Pectins] results in decreased expression of POM121 mRNA (PMID 36331819)
- [perfluorooctane sulfonic acid co-treated with Pectins] results in decreased expression of PON2 mRNA (PMID 36331819)
- [perfluorooctane sulfonic acid co-treated with Pectins] results in increased expression of PON3 mRNA (PMID 36331819)
- [perfluorooctane sulfonic acid co-treated with Pectins] results in decreased expression of POP1 mRNA (PMID 36331819)
- [perfluorooctane sulfonic acid co-treated with Pectins] results in increased expression of POP4 mRNA (PMID 36331819)
- [perfluorooctane sulfonic acid co-treated with Pectins] results in increased expression of POR mRNA (PMID 36331819)
- [perfluorooctane sulfonic acid co-treated with Pectins] results in decreased expression of PORCN mRNA (PMID 36331819)
- [perfluorooctane sulfonic acid co-treated with Pectins] results in increased expression of POSTN mRNA (PMID 36331819)
- [perfluorooctane sulfonic acid co-treated with Pectins] results in increased expression of PPA2 mRNA (PMID 36331819)
- [perfluorooctane sulfonic acid co-treated with Pectins] results in decreased expression of PPARA mRNA (PMID 36331819)
- [perfluorooctane sulfonic acid co-treated with Pectins] results in increased expression of PPARG mRNA (PMID 36331819)
- [perfluorooctane sulfonic acid co-treated with Pectins] results in decreased expression of PPFIA1 mRNA (PMID 36331819)
- [perfluorooctane sulfonic acid co-treated with Pectins] results in increased expression of PPFIA4 mRNA (PMID 36331819)
- [perfluorooctane sulfonic acid co-treated with Pectins] results in increased expression of PPIF mRNA (PMID 36331819)
- [perfluorooctane sulfonic acid co-treated with Pectins] results in increased expression of PPP1CC mRNA (PMID 36331819)
- [perfluorooctane sulfonic acid co-treated with Pectins] results in decreased expression of PPP1R10 mRNA (PMID 36331819)
- [perfluorooctane sulfonic acid co-treated with Pectins] results in increased expression of PPP1R14B mRNA (PMID 36331819)
- [perfluorooctane sulfonic acid co-treated with Pectins] results in decreased expression of PPP1R16B mRNA (PMID 36331819)
- [perfluorooctane sulfonic acid co-treated with Pectins] results in decreased expression of PPP1R3B mRNA (PMID 36331819)
- [perfluorooctane sulfonic acid co-treated with Pectins] results in decreased expression of PPP1R3C mRNA (PMID 36331819)
- [perfluorooctane sulfonic acid co-treated with Pectins] results in decreased expression of PPP2CB mRNA (PMID 36331819)
- [perfluorooctane sulfonic acid co-treated with Pectins] results in increased expression of PPP2R5C mRNA (PMID 36331819)
- [perfluorooctane sulfonic acid co-treated with Pectins] results in decreased expression of PRCC mRNA (PMID 36331819)
- [perfluorooctane sulfonic acid co-treated with Pectins] results in decreased expression of PRCP mRNA (PMID 36331819)
- [perfluorooctane sulfonic acid co-treated with Pectins] results in decreased expression of PRDM2 mRNA (PMID 36331819)
- [perfluorooctane sulfonic acid co-treated with Pectins] results in increased expression of PRDX1 mRNA (PMID 36331819)
- [perfluorooctane sulfonic acid co-treated with Pectins] results in increased expression of PRDX2 mRNA (PMID 36331819)
- [perfluorooctane sulfonic acid co-treated with Pectins] results in increased expression of PRDX3 mRNA (PMID 36331819)
- [perfluorooctane sulfonic acid co-treated with Pectins] results in decreased expression of PRDX4 mRNA (PMID 36331819)
- [perfluorooctane sulfonic acid co-treated with Pectins] results in increased expression of PRDX5 mRNA (PMID 36331819)
- [perfluorooctane sulfonic acid co-treated with Pectins] results in decreased expression of PREB mRNA (PMID 36331819)
- [perfluorooctane sulfonic acid co-treated with Pectins] results in increased expression of PRG4 mRNA (PMID 36331819)
- [perfluorooctane sulfonic acid co-treated with Pectins] results in decreased expression of PRKAR1B mRNA (PMID 36331819)
- [perfluorooctane sulfonic acid co-treated with Pectins] results in increased expression of PRKRA mRNA (PMID 36331819)
- [perfluorooctane sulfonic acid co-treated with Pectins] results in decreased expression of PRLR mRNA (PMID 36331819)
- [perfluorooctane sulfonic acid co-treated with Pectins] results in increased expression of PRMT1 mRNA (PMID 36331819)
- [perfluorooctane sulfonic acid co-treated with Pectins] results in increased expression of PRMT7 mRNA (PMID 36331819)
- [perfluorooctane sulfonic acid co-treated with Pectins] results in increased expression of PRNP mRNA (PMID 36331819)
- [perfluorooctane sulfonic acid co-treated with Pectins] results in decreased expression of PROB1 mRNA (PMID 36331819)
- [perfluorooctane sulfonic acid co-treated with Pectins] results in decreased expression of PROK1 mRNA (PMID 36331819)
- [perfluorooctane sulfonic acid co-treated with Pectins] results in decreased expression of PROSER2 mRNA (PMID 36331819)
- [perfluorooctane sulfonic acid co-treated with Pectins] results in decreased expression of PRPF8 mRNA (PMID 36331819)
- [perfluorooctane sulfonic acid co-treated with Pectins] results in decreased expression of PRR16 mRNA (PMID 36331819)
- [perfluorooctane sulfonic acid co-treated with Pectins] results in decreased expression of PRRC1 mRNA (PMID 36331819)
- [perfluorooctane sulfonic acid co-treated with Pectins] results in decreased expression of PRRC2A mRNA (PMID 36331819)
- [perfluorooctane sulfonic acid co-treated with Pectins] results in increased expression of PRRG4 mRNA (PMID 36331819)
- [perfluorooctane sulfonic acid co-treated with Pectins] results in increased expression of PRSS23 mRNA (PMID 36331819)
- [perfluorooctane sulfonic acid co-treated with Pectins] results in increased expression of PRSS36 mRNA (PMID 36331819)
- [perfluorooctane sulfonic acid co-treated with Pectins] results in increased expression of PRSS8 mRNA (PMID 36331819)
- [perfluorooctane sulfonic acid co-treated with Pectins] results in increased expression of PRUNE1 mRNA (PMID 36331819)
- [perfluorooctane sulfonic acid co-treated with Pectins] results in increased expression of PRXL2A mRNA (PMID 36331819)
- [perfluorooctane sulfonic acid co-treated with Pectins] results in increased expression of PSAT1 mRNA (PMID 36331819)
- [perfluorooctane sulfonic acid co-treated with Pectins] results in decreased expression of PSKH1 mRNA (PMID 36331819)
- [perfluorooctane sulfonic acid co-treated with Pectins] results in increased expression of PSMA1 mRNA (PMID 36331819)
- [perfluorooctane sulfonic acid co-treated with Pectins] results in increased expression of PSMA2 mRNA (PMID 36331819)
- [perfluorooctane sulfonic acid co-treated with Pectins] results in increased expression of PSMA7 mRNA (PMID 36331819)
- [perfluorooctane sulfonic acid co-treated with Pectins] results in increased expression of PSMA8 mRNA (PMID 36331819)
- [perfluorooctane sulfonic acid co-treated with Pectins] results in increased expression of PSMB1 mRNA (PMID 36331819)
- [perfluorooctane sulfonic acid co-treated with Pectins] results in increased expression of PSMB3 mRNA (PMID 36331819)
- [perfluorooctane sulfonic acid co-treated with Pectins] results in increased expression of PSMB5 mRNA (PMID 36331819)
- [perfluorooctane sulfonic acid co-treated with Pectins] results in increased expression of PSMB6 mRNA (PMID 36331819)
- [perfluorooctane sulfonic acid co-treated with Pectins] results in decreased expression of PSMB8 mRNA (PMID 36331819)
- [perfluorooctane sulfonic acid co-treated with Pectins] results in increased expression of PSMD4 mRNA (PMID 36331819)
- [perfluorooctane sulfonic acid co-treated with Pectins] results in increased expression of PSMD5 mRNA (PMID 36331819)
- [perfluorooctane sulfonic acid co-treated with Pectins] results in increased expression of PSMD8 mRNA (PMID 36331819)
- [perfluorooctane sulfonic acid co-treated with Pectins] results in increased expression of PSME1 mRNA (PMID 36331819)
- [perfluorooctane sulfonic acid co-treated with Pectins] results in increased expression of PSMF1 mRNA (PMID 36331819)
- [perfluorooctane sulfonic acid co-treated with Pectins] results in increased expression of PSMG1 mRNA (PMID 36331819)
- [perfluorooctane sulfonic acid co-treated with Pectins] results in decreased expression of PTGER4 mRNA (PMID 36331819)
- [perfluorooctane sulfonic acid co-treated with Pectins] results in decreased expression of PTH1R mRNA (PMID 36331819)
- [perfluorooctane sulfonic acid co-treated with Pectins] results in increased expression of PTP4A3 mRNA (PMID 36331819)
- [perfluorooctane sulfonic acid co-treated with Pectins] results in increased expression of PTPMT1 mRNA (PMID 36331819)
- [perfluorooctane sulfonic acid co-treated with Pectins] results in decreased expression of PTPRK mRNA (PMID 36331819)
- [perfluorooctane sulfonic acid co-treated with Pectins] results in decreased expression of PTPRU mRNA (PMID 36331819)
- [perfluorooctane sulfonic acid co-treated with Pectins] results in increased expression of PTRH2 mRNA (PMID 36331819)
- [perfluorooctane sulfonic acid co-treated with Pectins] results in increased expression of PTS mRNA (PMID 36331819)
- [perfluorooctane sulfonic acid co-treated with Pectins] results in increased expression of PVT1 mRNA (PMID 36331819)
- [perfluorooctane sulfonic acid co-treated with Pectins] results in decreased expression of PXK mRNA (PMID 36331819)
- [perfluorooctane sulfonic acid co-treated with Pectins] results in increased expression of PYCR3 mRNA (PMID 36331819)
- [perfluorooctane sulfonic acid co-treated with Pectins] results in decreased expression of PYGB mRNA (PMID 36331819)
- [perfluorooctane sulfonic acid co-treated with Pectins] results in decreased expression of PYGM mRNA (PMID 36331819)
- [perfluorooctane sulfonic acid co-treated with Pectins] results in increased expression of PYROXD2 mRNA (PMID 36331819)
- [perfluorooctane sulfonic acid co-treated with Pectins] results in decreased expression of PZP mRNA (PMID 36331819)
- [perfluorooctane sulfonic acid co-treated with Pectins] results in decreased expression of QSOX1 mRNA (PMID 36331819)
- [perfluorooctane sulfonic acid co-treated with Pectins] results in increased expression of RAB11A mRNA (PMID 36331819)
- [perfluorooctane sulfonic acid co-treated with Pectins] results in increased expression of RAB1B mRNA (PMID 36331819)
- [perfluorooctane sulfonic acid co-treated with Pectins] results in decreased expression of RAB29 mRNA (PMID 36331819)
- [perfluorooctane sulfonic acid co-treated with Pectins] results in decreased expression of RAB39 mRNA (PMID 36331819)
- [perfluorooctane sulfonic acid co-treated with Pectins] results in decreased expression of RAB3GAP2 mRNA (PMID 36331819)
- [perfluorooctane sulfonic acid co-treated with Pectins] results in increased expression of RAB9 mRNA (PMID 36331819)
- [perfluorooctane sulfonic acid co-treated with Pectins] results in decreased expression of RABGEF1 mRNA (PMID 36331819)
- [perfluorooctane sulfonic acid co-treated with Pectins] results in increased expression of RAD54B mRNA (PMID 36331819)
- [perfluorooctane sulfonic acid co-treated with Pectins] results in increased expression of RAD9B mRNA (PMID 36331819)
- [perfluorooctane sulfonic acid co-treated with Pectins] results in increased expression of RAN mRNA (PMID 36331819)
- [perfluorooctane sulfonic acid co-treated with Pectins] results in decreased expression of RANBP10 mRNA (PMID 36331819)
- [perfluorooctane sulfonic acid co-treated with Pectins] results in decreased expression of RANBP6 mRNA (PMID 36331819)
- [perfluorooctane sulfonic acid co-treated with Pectins] results in decreased expression of RAP2A mRNA (PMID 36331819)
- [perfluorooctane sulfonic acid co-treated with Pectins] results in increased expression of RAPGEF4 mRNA (PMID 36331819)
- [perfluorooctane sulfonic acid co-treated with Pectins] results in increased expression of RAPGEF4OS3 mRNA (PMID 36331819)
- [perfluorooctane sulfonic acid co-treated with Pectins] results in increased expression of RARRES1 mRNA (PMID 36331819)
- [perfluorooctane sulfonic acid co-treated with Pectins] results in increased expression of RASGRP2 mRNA (PMID 36331819)
- [perfluorooctane sulfonic acid co-treated with Pectins] results in increased expression of RAVER2 mRNA (PMID 36331819)
- [perfluorooctane sulfonic acid co-treated with Pectins] results in increased expression of RB1 mRNA (PMID 36331819)
- [perfluorooctane sulfonic acid co-treated with Pectins] results in decreased expression of RBBP5 mRNA (PMID 36331819)
- [perfluorooctane sulfonic acid co-treated with Pectins] results in increased expression of RBBP8 mRNA (PMID 36331819)
- [perfluorooctane sulfonic acid co-treated with Pectins] results in decreased expression of RBM10 mRNA (PMID 36331819)
- [perfluorooctane sulfonic acid co-treated with Pectins] results in decreased expression of RBM41 mRNA (PMID 36331819)
- [perfluorooctane sulfonic acid co-treated with Pectins] results in decreased expression of RBM5 mRNA (PMID 36331819)
- [perfluorooctane sulfonic acid co-treated with Pectins] results in increased expression of RBPMS mRNA (PMID 36331819)
- [perfluorooctane sulfonic acid co-treated with Pectins] results in decreased expression of RCBTB1 mRNA (PMID 36331819)
- [perfluorooctane sulfonic acid co-treated with Pectins] results in decreased expression of RCL1 mRNA (PMID 36331819)
- [perfluorooctane sulfonic acid co-treated with Pectins] results in increased expression of RCN2 mRNA (PMID 36331819)
- [perfluorooctane sulfonic acid co-treated with Pectins] results in increased expression of RDH10 mRNA (PMID 36331819)
- [perfluorooctane sulfonic acid co-treated with Pectins] results in increased expression of RDH16 mRNA (PMID 36331819)
- [perfluorooctane sulfonic acid co-treated with Pectins] results in decreased expression of RDH5 mRNA (PMID 36331819)
- [perfluorooctane sulfonic acid co-treated with Pectins] results in decreased expression of RDH9 mRNA (PMID 36331819)
- [perfluorooctane sulfonic acid co-treated with Pectins] results in increased expression of REC8 mRNA (PMID 36331819)
- [perfluorooctane sulfonic acid co-treated with Pectins] results in decreased expression of RECQL4 mRNA (PMID 36331819)
- [perfluorooctane sulfonic acid co-treated with Pectins] results in increased expression of REEP4 mRNA (PMID 36331819)
- [perfluorooctane sulfonic acid co-treated with Pectins] results in increased expression of REEP5 mRNA (PMID 36331819)
- [perfluorooctane sulfonic acid co-treated with Pectins] results in decreased expression of RELA mRNA (PMID 36331819)
- [perfluorooctane sulfonic acid co-treated with Pectins] results in decreased expression of RELCH mRNA (PMID 36331819)
- [perfluorooctane sulfonic acid co-treated with Pectins] results in decreased expression of REPIN1 mRNA (PMID 36331819)
- [perfluorooctane sulfonic acid co-treated with Pectins] results in increased expression of RER1 mRNA (PMID 36331819)
- [perfluorooctane sulfonic acid co-treated with Pectins] results in decreased expression of RERE mRNA (PMID 36331819)
- [perfluorooctane sulfonic acid co-treated with Pectins] results in increased expression of RETNLG mRNA (PMID 36331819)
